Reaction: 3 Hydroxyphenyldecanoyl CoA + NAD(+) = 3 Oxophenyldecanoyl CoA + NADH
Not balanced or not checked.
Compounds:
- 3 Hydroxyphenyldecanoyl CoA (MNXM1091826; biggM:3hpdecacoa)
- NAD(+) (MNXM8; chebi:57540), C21H26N7O14P2, charge -1, SMILES NC(=O)C1=CC=C[N+]([C@@H]2O[C@H](COP(=O)([O-])OP(=O)([O-])OC[C@H]3O[C@@H](N4C=NC5=C4N=CN=C5N)[C@H](O)[C@@H]3O)[C@@H](O)[C@H]2O)=C1
- 3 Oxophenyldecanoyl CoA (MNXM1091904; biggM:3opdecacoa)
- NADH (MNXM10; chebi:57945), C21H27N7O14P2, charge -2, SMILES NC(=O)C1=CN([C@@H]2O[C@H](COP(=O)([O-])OP(=O)([O-])OC[C@H]3O[C@@H](N4C=NC5=C4N=CN=C5N)[C@H](O)[C@@H]3O)[C@@H](O)[C@H]2O)C=CC1

The same reaction in each source database:
- BiGG: H+ + Nicotinamide adenine dinucleotide - reduced + 3 Oxophenyldecanoyl CoA = Nicotinamide adenine dinucleotide + 3 Hydroxyphenyldecanoyl CoA

Names: 3 hydroxyacyl CoA dehydrogenase 3 oxophenydecanoyl CoA

Source identifiers: BiGG HACD12i
MetaNetX MNXR158005
